Tetanus Toxoid
Homo sapiens, Comparative Toxicogenomics Database, MeSH D013745

Tetanus Toxoid results in increased secretion of protein:
- IFNG, IL10 (PMID 16367942)

Tetanus Toxoid results in increased cleavage of protein:
- PARP1 (PMID 17286800)

Tetanus Toxoid results in increased expression of mRNA:
- TERT (PMID 27146145)

Interactions in context:
- 2,4,4'-trichlorobiphenyl metabolite inhibits the reaction [Tetanus Toxoid results in increased expression of TERT mRNA] (PMID 27146145)

Effects on cell and tissue processes:
- 2,4,4'-trichlorobiphenyl metabolite inhibits the reaction [Tetanus Toxoid results in increased cell population proliferation], in Blood (PMID 27146145)
- Tetanus Toxoid results in increased cell population proliferation, in Blood (PMID 27146145)
